# CRISPR system Cascade subunit CasD (casD, b2757, UniProt Q46898)

Organism: Escherichia coli K-12 MG1655
General function: defense response to virus
Specific function: CRISPR (clustered regularly interspaced short palindromic repeat), is an adaptive immune system that provides protection against mobile genetic elements (viruses, transposable elements and conjugative plasmids). CRISPR clusters contain sequences complementary to antecedent mobile elements and target invading nucleic acids. CRISPR clusters are transcribed and processed into CRISPR RNA (crRNA).A component of Cascade, which participates in CRISPR interference, the third stage of CRISPR immunity. Cascade binds both crRNA and in a sequence-specific manner negatively supercoiled dsDNA target. This leads to the formation of an R-loop in which the crRNA binds the target DNA, displacing the noncomplementary strand. Cas3 is recruited to Cascade, nicks target DNA and then unwinds and cleaves the target, leading to DNA degradation and invader neutralization. CasCDE alone is also able to form R-loops.

## Gene Ontology
Function: defense response to virus; protein complex; RNA binding